Glycolysis / Gluconeogenesis in Caenorhabditis elegans
Subsystem of Yilmaz2016 - Genome scale metabolic model - Caenorhabditis elegans (iCEL1273) (BioModels MODEL1604210000), a genome-scale metabolic model of Caenorhabditis elegans. It holds 27 reactions and 45 genes.

1. alpha-D-Glucose 1-phosphate 1,6-phosphomutase
   D-Glucose 1-phosphate <=> alpha-D-Glucose 6-phosphate  (cytosol)
   Genes: pgm-1 or pgm-2

2. alpha-D-Glucose 6-phosphate ketol-isomerase (producing beta-D-Fructose 6-phosphate)
   alpha-D-Glucose 6-phosphate <=> D-Fructose 6-phosphate  (cytosol)
   Genes: gpi-1

3. beta-D-Glucose 6-phosphate ketol-isomerase
   beta-D-glucose 6-phosphate <=> D-Fructose 6-phosphate  (cytosol)
   Genes: gpi-1

4. ATP:D-fructose-6-phosphate 1-phosphotransferase
   ATP + D-Fructose 6-phosphate => ADP + D-Fructose 1,6-bisphosphate + H+  (cytosol)
   Genes: pfk-1.2 or pfk-1.1

5. beta-D-fructose-1,6-bisphosphate D-glyceraldehyde-3-phosphate-lyase (glycerone-phosphate-forming)
   D-Fructose 1,6-bisphosphate <=> Dihydroxyacetone phosphate + Glyceraldehyde 3-phosphate  (cytosol)
   Genes: aldo-2 or aldo-1

6. D-glyceraldehyde-3-phosphate aldose-ketose-isomerase
   Glyceraldehyde 3-phosphate <=> Dihydroxyacetone phosphate  (cytosol)
   Genes: tpi-1

7. D-glyceraldehyde-3-phosphate:NAD+ oxidoreductase (phosphorylating)
   Glyceraldehyde 3-phosphate + Phosphate + NAD+ <=> 3-Phospho-D-glyceroyl phosphate + NADH + H+  (cytosol)
   Genes: gpd-4 or gpd-3 or gpd-2 or gpd-1

8. ATP:3-phospho-D-glycerate 1-phosphotransferase
   ATP + 3-Phospho-D-glycerate <=> ADP + 3-Phospho-D-glyceroyl phosphate  (cytosol)
   Genes: pgk-1

9. beta-D-Fructose 1,6-bisphosphate 1-phosphohydrolase
   D-Fructose 1,6-bisphosphate + H2O => D-Fructose 6-phosphate + Phosphate  (cytosol)
   Genes: fbp-1

10. alpha-D-Glucose 6-phosphate ketol-isomerase (producing beta-D-Glucose 6-phosphate)
   alpha-D-Glucose 6-phosphate <=> beta-D-glucose 6-phosphate  (cytosol)
   Genes: gpi-1

11. ATP:alpha-D-glucose 6-phosphotransferase
   ATP + alpha-D-Glucose => ADP + alpha-D-Glucose 6-phosphate + H+  (cytosol)
   Genes: hxk-1 or hxk-2 or hxk-3

12. ADP:alpha-D-glucose 6-phosphotransferase
   alpha-D-Glucose + ADP => alpha-D-Glucose 6-phosphate + AMP + H+  (cytosol)
   Genes: C50D2.7

13. D-Glucose 1-epimerase
   alpha-D-Glucose <=> beta-D-Glucose  (cytosol)
   Genes: C01B4.6 or Y19D10A.16

14. ATP:beta-D-glucose 6-phosphotransferase
   ATP + beta-D-Glucose => ADP + beta-D-glucose 6-phosphate + H+  (cytosol)
   Genes: hxk-1 or hxk-2 or hxk-3

15. ADP:beta-D-glucose 6-phosphotransferase
   beta-D-Glucose + ADP => beta-D-glucose 6-phosphate + AMP + H+  (cytosol)
   Genes: C50D2.7

16. 2-Phospho-D-glycerate 2,3-phosphomutase
   D-Glycerate 2-phosphate <=> 3-Phospho-D-glycerate  (cytosol)
   Genes: ipgm-1

17. 2-phospho-D-glycerate hydro-lyase (phosphoenolpyruvate-forming)
   D-Glycerate 2-phosphate <=> Phosphoenolpyruvate + H2O  (cytosol)
   Genes: enol-1

18. GTP:oxaloacetate carboxy-lyase (adding GTP, phosphoenolpyruvate-forming)
   GTP + Oxaloacetate <=> GDP + Phosphoenolpyruvate + CO2  (cytosol)
   Genes: pck-1 or pck-2 or pck-3

19. ATP:pyruvate 2-O-phosphotransferase
   ADP + Phosphoenolpyruvate + H+ => ATP + Pyruvate  (cytosol)
   Genes: pyk-1 or pyk-2

20. (S)-Lactate:NAD+ oxidoreductase
   L-Lactate + NAD+ <=> Pyruvate + NADH + H+  (cytosol)
   Genes: ldh-1

21. pyruvate:NAD+ 2-oxidoreductase (CoA-acetylating)
   Pyruvate + CoA + NAD+ => Acetyl-CoA + CO2 + NADH  (mitochondria)
   Genes: (pdha-1 and pdhb-1) and (dlat-2 or dlat-1) and dld-1

22. Acetaldehyde:NAD+ oxidoreductase
   Acetaldehyde + NAD+ + H2O => Acetate + NADH + 2 H+  (mitochondria)
   Genes: (alh-1 or alh-2 or alh-4) or alh-9

23. ethanol:NAD+ oxidoreductase
   Ethanol + NAD+ <=> Acetaldehyde + NADH + H+  (cytosol)
   Genes: (adh-5 or Y50D4C.2) or (D2063.1 or adh-1 or sodh-2)

24. Acetaldehyde:NADP+ oxidoreductase
   Acetaldehyde + NADP+ + H2O => Acetate + NADPH + 2 H+  (cytosol)
   Genes: alh-5

25. Acetate:CoA ligase (AMP-forming)
   ATP + Acetate + CoA => AMP + Diphosphate + Acetyl-CoA  (cytosol)
   Genes: acs-19

26. Acetaldehyde:NAD+ oxidoreductase
   Acetaldehyde + NAD+ + H2O => Acetate + NADH + 2 H+  (cytosol)
   Genes: (alh-2 or alh-4) or alh-12

27. Acetaldehyde:NADP+ oxidoreductase
   Acetaldehyde + NADP+ + H2O => Acetate + NADPH + 2 H+  (mitochondria)
   Genes: alh-5